A KEGG ortholog group

## Reactions catalysed
* ATP + DNA(n) + 5'-Phospho-DNA(m) <=> AMP + Diphosphate + DNA(n+m) (R00381)

## Functional classification
* KEGG Orthology (KO) > Not Included in Pathway or Brite > Unclassified: metabolism > Enzymes with EC numbers

Name of this ortholog: DNA/RNA ligase
KEGG ortholog K07468
EC: 6.5.1.-

## Cross-references
* COG: COG1423

## References
* Torchia C et al. Archaeal RNA ligase is a homodimeric protein that catalyzes intramolecular ligation of single-stranded RNA and DNA. Nucleic Acids Res 36:6218-27 (2008) doi:10.1093/nar/gkn602
* Brooks MA et al. The structure of an archaeal homodimeric ligase which has RNA circularization activity. Protein Sci 17:1336-45 (2008) doi:10.1110/ps.035493.108
